# POLR2M
Organism: Homo sapiens
Identifier: P0CAP2
Protein name: DNA-directed RNA polymerase II subunit GRINL1A

Regulation collected from pathway and interaction resources:
1. MYO3A (Myosin-IIIa) acts on POLR2M [HPRD, PhosphoPoint, SPIKE; PMID 16169070]
2. AR (Androgen receptor) regulates transcription of POLR2M [HTRIdb; PMID 20610535]
3. Binding partners, no direction known: AHSP [HPRD, SPIKE; PMID 16169070]; ANKHD1 [HPRD, SPIKE; PMID 16169070, 16713569]; APOD [HPRD, SPIKE; PMID 16169070]; CEBPG [HPRD, SPIKE; PMID 16189514]; DGKZ [HPRD, SPIKE; PMID 16169070]; MYO9A [HPRD, SPIKE; PMID 16169070]; PSMC2 [HPRD, SPIKE; PMID 16169070]; RPL7A [HPRD, SPIKE; PMID 16169070]; SCMH1 [HPRD, SPIKE; PMID 16169070, 16713569]; THAP1 [HPRD, SPIKE; PMID 16189514, 16713569]; UQCRQ [HPRD, SPIKE; PMID 16169070]; WDR89 [HPRD, SPIKE; PMID 16169070]; ZNF410 [HPRD, SPIKE; PMID 16169070]

Intercellular roles and location: intracellular